A KEGG ortholog group

## Functional classification
  KEGG Orthology (KO) > Brite Hierarchies > Protein families: signaling and cellular processes > Transporters
  Transporters > Major facilitator superfamily (MFS) > Metal transporters > Enterobactin (siderophore) exporter (this ortholog) family

This ortholog is MFS transporter, ENTS family, enterobactin (siderophore) exporter.
KEGG ortholog K08225
Symbol: entS

## Genes in model organisms
  Escherichia coli K-12 MG1655: entS

## Cross-references
  COG: COG0477
  TC: 2.A.1.38

## References
  Furrer JL et al. Export of the siderophore enterobactin in Escherichia coli: involvement of a 43 kDa membrane exporter. Mol Microbiol 44:1225-34 (2002) PMID:12068807
